MNXR153471: F420-Reducing Hydrogenase

Reaction: H2 + oxidized coenzyme F420-2 = Coenzyme ferredoxin 420-2 (reduced)
Not balanced or not checked.

The same reaction in each source database:
- ModelSEED rxn10519 (F420-Reducing Hydrogenase; F4RHi): H2 + coenzyme ferredoxin 420-2 (oxidized) = coenzyme ferredoxin 420-2 (reduced)
